Regulator: MAFA
Type: protein
Organism: Homo sapiens
Identifier: Q8NHW3
Protein name: Transcription factor MafA

Targets:
1. MAFA increases the expression of GLP1R by transcriptional regulation (indirect). PMID 17149590
2. MAFA increases the expression of NKX6-1 by transcriptional regulation (indirect). PMID 17149590
3. MAFA increases the expression of PC by transcriptional regulation (indirect). PMID 17149590
4. MAFA increases the expression of PCSK1 by transcriptional regulation (indirect). PMID 17149590
5. MAFA increases the expression of PDX1 by transcriptional regulation (indirect). PMID 17149590
6. MAFA increases the expression of SLC2A2 by transcriptional regulation (indirect). PMID 17149590